MNXR187293: D-2-hydroxyacid dehydrogenase (NADP(+))

Reaction: 2-Oxo-carboxylates + NADPH = NADP(+) + (R)-2-Hydroxyacid
Not balanced or not checked.
Compounds:
- 2-Oxo-carboxylates (MNXM481104; seedM:cpd21904), C2O3*, charge -1, SMILES [*]C(=O)C(=O)[O-]
- NADPH (MNXM738702; chebi:57783), C21H26N7O17P3, charge -4, SMILES NC(=O)C1=CN([C@@H]2O[C@H](COP(=O)([O-])OP(=O)([O-])OC[C@H]3O[C@@H](N4C=NC5=C4N=CN=C5N)[C@H](OP(=O)([O-])[O-])[C@@H]3O)[C@@H](O)[C@H]2O)C=CC1
- NADP(+) (MNXM5; chebi:58349), C21H25N7O17P3, charge -3, SMILES NC(=O)C1=CC=C[N+]([C@@H]2O[C@H](COP(=O)([O-])OP(=O)([O-])OC[C@H]3O[C@@H](N4C=NC5=C4N=CN=C5N)[C@H](OP(=O)([O-])[O-])[C@@H]3O)[C@@H](O)[C@H]2O)=C1
- (R)-2-Hydroxyacid (MNXM729444; seedM:cpd12118), C2H2O3*, charge -1, SMILES [*][C@@H](O)C(=O)[O-]
EC numbers: 1.1.1.272 (D-2-hydroxyacid dehydrogenase (NADP(+)))

The same reaction in each source database:
- ModelSEED rxn47150: NADP + (R)-2-Hydroxyacid = NADPH + H+ + 2-Oxo-carboxylates
